RHEA:81843: 6-O-desmethylmycophenolate + S-adenosyl-L-methionine = mycophenolate + S-adenosyl-L-homocysteine + H(+)

Participants:
- 6-O-desmethylmycophenolate: CHEBI:231832; formula C16H17O6, charge -1; SMILES C/C(=C\Cc1c(O)c(C)c2c(c1O)C(=O)OC2)CCC(=O)[O-]
- S-adenosyl-L-methionine [S-adenosyl-L-methionine zwitterion]: CHEBI:59789; formula C15H23N6O5S, charge 1; SMILES C[S+](CC[C@H]([NH3+])C(=O)[O-])C[C@H]1O[C@@H](n2cnc3c(N)ncnc32)[C@H](O)[C@@H]1O
- mycophenolate: CHEBI:62932; formula C17H19O6, charge -1; SMILES COc1c(C)c2c(c(O)c1C/C=C(\C)CCC(=O)[O-])C(=O)OC2
- S-adenosyl-L-homocysteine [S-adenosyl-L-homocysteine zwitterion]: CHEBI:57856; formula C14H20N6O5S, charge 0; SMILES Nc1ncnc2c1ncn2[C@@H]1O[C@H](CSCC[C@H]([NH3+])C(=O)[O-])[C@@H](O)[C@H]1O
- H(+) [hydron]: CHEBI:15378; formula H, charge 1; SMILES [H+]
Reaction SMILES (left to right): CC1=C2COC(=O)C2=C(O)C(C/C=C(\C)CCC(=O)[O-])=C1O.C[S+](CC[C@H]([NH3+])C(=O)[O-])C[C@H]1O[C@@H](N2C=NC3=C2N=CN=C3N)[C@H](O)[C@@H]1O>>COC1=C(C)C2=C(C(=O)OC2)C(O)=C1C/C=C(\C)CCC(=O)[O-].NC1=NC=NC2=C1N=CN2[C@@H]1O[C@H](CSCC[C@H]([NH3+])C(=O)[O-])[C@@H](O)[C@H]1O.[H+]
Status: approved, chemically balanced.
Comment: DMMPA = CHEBI:231832 MPA = CHEBI:62932

Enzymes curated in Swiss-Prot (2 proteins, 1 organisms):
- Penicillium brevicompactum: mpaG', O-methyltransferase mpaG' (A0A0B5L781; physiological direction left-to-right; experimental; PMID:39150221); mpaG, O-methyltransferase mpaG (F1DBB3; physiological direction left-to-right; by similarity)

Literature: PMID:39150221
